Model showing role of O-GlcNAc modification in maintenance of stemness: In a stem cell niche, whether embryonic or within a tumor, low oxygen tension results in increased hypoxia and hypoxia mediated signaling
“Nutrient-sensing” and self-renewal: O-GlcNAc in a new role. Nikita S Sharma, et al. J Bioenerg Biomembr. ;50(3):205-211. PMC7992077, F1

Model showing role of O-GlcNAc modification in maintenance of stemness: In a stem cell niche, whether embryonic or within a tumor, low oxygen tension results in increased hypoxia and hypoxia mediated signaling. This leads to in increased glucose uptake and glycolysis. Some of the glucose is shunted through the hexosamine biosynthesis pathway leading to production of UDP-GlcNAc, a substrate for O-GlcNAc transferase (OGT). Increased OGT activity affects transcriptional activity of Sox2, Oct4 and FoX-O proteins to maintain genomic stability, thereby maintaining self-renewal. Increased OGT activity also prevents differentiation to specific tissue types, further contributing to maintenance of stemness

Possible Homo sapiens genes, matched automatically to the figure's text: OGT, SOX2
